Pathway figure: Microorganisms in coastal wetland sediments: a review on microbial community structure, functional gene, and environmental potential
Paper: Microorganisms in coastal wetland sediments: a review on microbial community structure, functional gene, and environmental potential. Shen Liang, et al. Front Microbiol. 2023;14:1163896. PMC10272453, F3
Possible Homo sapiens genes, matched automatically to the figure's text: GPER1, MERTK, CD151, OPRM1, SIRPA

Caption: KEGG pathway of nitrogen cycle (A), methanogenesis (B) and organics degradation (C) in CW.
